AGO4: pathway-derived functional interactions
Reactome functional interaction network. Organism: Homo sapiens.

AGO4 is functionally linked, without direction, to [same complex, same reaction, shared input] TNRC6A, TNRC6B, TNRC6C.
AGO4 is functionally linked, without direction, to [same complex, same reaction] MOV10.
AGO4 is functionally linked, without direction, to [same reaction] AGO1, AGO2, AGO3.